Curated chemical-gene interactions, Comparative Toxicogenomics Database
Organism: Mus musculus

Effects on cell and tissue processes:
- [Dronabinol affects lipid metabolic process] which results in decreased abundance of the compound, in Hippocampus (PMID 29408467)
- [Dronabinol affects lipid metabolic process] which results in increased abundance of the compound, in Mesencephalon (PMID 29408467)

Compound: N-stearoyl-L-serine (MeSH C546521)
